Organism: Homo sapiens

Regulation collected from pathway and interaction resources:
1. AR (Androgen receptor) regulates transcription of [this gene product] [HTRIdb; PMID 20610535]
2. hsa-miR-638 targets the mRNA of [this gene product] [miRTarBase; PMID 24623314]
3. Binding partners, no direction known: BANP [HuRI, IntAct; PMID 21516116, 25416956]; FHL2 [HINT, HuRI, IntAct; PMID 33961781, 25416956]

Intercellular roles and location: intracellular

Target: SP2
Identifier: Q02086
Protein name: Transcription factor Sp2